Reaction: cefcapene + H2O = Substituted beta-amino acid
Not balanced or not checked.

The same reaction in each source database:
- SABIO-RK: H2O + Cefcapene = Substituted beta-amino acid

Names: beta-lactamase
EC numbers: 3.5.2.6 (beta-lactamase)
Source identifiers: SABIO-RK 7264
MetaNetX MNXR133334
